# pyridoxine 4-dehydrogenase
KEGG ortholog K05275
EC: 1.1.1.65

## Reactions catalysed
- Pyridoxine + NADP+ <=> Pyridoxal + NADPH + H+ (R01708)

## Pathways
- Vitamin B6 metabolism (map00750)
- Metabolic pathways (map01100)
- Microbial metabolism in diverse environments (map01120)

## Functional classification
- Enzymes > 1. Oxidoreductases > 1.1  Acting on the CH-OH group of donors > 1.1.1  With NAD+ or NADP+ as acceptor > 1.1.1.65  pyridoxine 4-dehydrogenase

## Genes in model organisms
- Saccharomyces cerevisiae (budding yeast): YPR127W
- Arabidopsis thaliana (thale cress): PLR1
- Escherichia coli K-12 MG1655: pdxI
- Schizosaccharomyces pombe (fission yeast): akr7, SPOM_SPBC215.11C, plr1, SPOM_SPAC3A11.11C
- Oryza sativa japonica (Japanese rice): 4349122
- Synechocystis sp. PCC 6803: slr1503

## Cross-references
- COG: COG0667
- GO: 0050236

## References
- Nakano M et al. Purification, molecular cloning, and catalytic activity of Schizosaccharomyces pombe pyridoxal reductase. A possible additional family in the aldo-keto reductase superfamily. J Biol Chem 274:23185-90 (1999) doi:10.1074/jbc.274.33.23185
- Herrero S et al. Identification and characterization of a pyridoxal reductase involved in the vitamin B6 salvage pathway in Arabidopsis. Plant Mol Biol 76:157-69 (2011) doi:10.1007/s11103-011-9777-x
- Sevin DC et al. Nontargeted in vitro metabolomics for high-throughput identification of novel enzymes in Escherichia coli. Nat Methods 14:187-194 (2017) doi:10.1038/nmeth.4103
